# LLPH
Organism: Homo sapiens
Identifier: Q9BRT6
Protein name: Protein LLP homolog

Regulation collected from pathway and interaction resources:
- Binding partners, no direction known: NFIC [HPRD, SPIKE; PMID 16189514, 17145710]

Intercellular roles and location: intracellular